6-(3-(4-cyano-3-trifluoromethylphenyl)-5,5-dimethyl-4-oxo-2-thioxoimidazolidin-1-yl)pyridine-2-sulfonic acid amide
Homo sapiens, Comparative Toxicogenomics Database, MeSH C556284

6-(3-(4-cyano-3-trifluoromethylphenyl)-5,5-dimethyl-4-oxo-2-thioxoimidazolidin-1-yl)pyridine-2-sulfonic acid amide results in decreased expression of protein:
- KLK3 (PMID 21308717)

Interactions in context:
- 6-(3-(4-cyano-3-trifluoromethylphenyl)-5,5-dimethyl-4-oxo-2-thioxoimidazolidin-1-yl)pyridine-2-sulfonic acid amide inhibits the reaction [Dihydrotestosterone results in increased activity of AR protein] (PMID 21308717)
- 6-(3-(4-cyano-3-trifluoromethylphenyl)-5,5-dimethyl-4-oxo-2-thioxoimidazolidin-1-yl)pyridine-2-sulfonic acid amide inhibits the reaction [Metribolone affects the localization of AR protein] (PMID 21308717)

Effects on cell and tissue processes:
- 6-(3-(4-cyano-3-trifluoromethylphenyl)-5,5-dimethyl-4-oxo-2-thioxoimidazolidin-1-yl)pyridine-2-sulfonic acid amide inhibits the reaction [Metribolone results in increased positive regulation of cell population proliferation], in Prostate, Cell Line, Tumor (PMID 21308717)
